Text mining of the figure suggests these Homo sapiens genes: PDE10A, PDE7B, PDE6A, PDE6C, PDE7A, PDE11A, PDE1A, PDE1C, PDE2A, PDE3A, PDE3B, PDE4C, PDE4D, PDE6B, PDE8A, PDE9A, PDE1B, PDE8B, PDE4B, PDE4A

Caption: Cyclic nucleotide signaling pathway. Organisms from all domains of life use cyclic nucleotide (cNT) signaling pathways to coordinate cellular responses with extra and intracellular signals. (I) Nucleotide cyclases are either activated by an associated receptor or by directly sensing an environmental signal. (II) Once activated the cyclase converts a linear nucleotide substrate to the cNT second messenger, which can be degraded by phosphodiesterase (PDE) enzymes. (III) The cNT then interacts with downstream effectors, either proteins or regulatory RNAs, altering their function. (IV) This ultimately converts signals into cellular responses.
Paper: Cyclic nucleotide signaling in Mycobacterium tuberculosis: an expanding repertoire. Richard M Johnson, et al. Pathog Dis. 2018 Jul;76(5):fty048. PMC6693379, F1
Pathway figure: Cyclic nucleotide signaling pathway
